hexokinase
Rhea reaction RHEA:22740

Enzyme classification: EC 2.7.1.1, hexokinase
Equation: a D-hexose + ATP = a D-hexose 6-phosphate + ADP + H(+)
Left side:
- a D-hexose [D-hexose]: CHEBI:4194; formula C6H12O6, charge 0
- ATP [ATP(4−)]: CHEBI:30616; formula C10H12N5O13P3, charge -4; SMILES Nc1ncnc2c1ncn2[C@@H]1O[C@H](COP(=O)([O-])OP(=O)([O-])OP(=O)([O-])[O-])[C@@H](O)[C@H]1O
Right side:
- a D-hexose 6-phosphate [D-hexose 6-phosphate(2−)]: CHEBI:229467; formula C6H11O9P, charge -2
- ADP [ADP(3−)]: CHEBI:456216; formula C10H12N5O10P2, charge -3; SMILES Nc1ncnc2c1ncn2[C@@H]1O[C@H](COP(=O)([O-])OP(=O)([O-])[O-])[C@@H](O)[C@H]1O
- H(+) [hydron]: CHEBI:15378; formula H, charge 1; SMILES [H+]
Status: approved, chemically balanced.
Gene Ontology function: GO:0004396 hexokinase activity
Cross-references: MetaCyc HEXOKINASE-RXN; KEGG R02848
General form of 4 reaction(s):
- D-mannose + ATP = D-mannose 6-phosphate + ADP + H(+) (RHEA:11028)
- D-allose + ATP = D-allose 6-phosphate + ADP + H(+) (RHEA:14805)
- D-fructose + ATP = D-fructose 6-phosphate + ADP + H(+) (RHEA:16125)
- D-glucose + ATP = D-glucose 6-phosphate + ADP + H(+) (RHEA:17825)

Enzymes curated in Swiss-Prot (57 proteins, 27 organisms):
- Arabidopsis thaliana (Mouse-ear cress): HXK2, Hexokinase-2 (P93834; curator inference; PMID:9014361); HXK1, Hexokinase-1 (Q42525; physiological direction left-to-right; experimental; PMID:7610198); At3g20040, Hexokinase-4 (Q56XE8; by similarity); At1g47840, Hexokinase-like 1 protein (Q9FZG4; by similarity); HXK3, Hexokinase-3 (Q9LPS1; by similarity); At4g37840, Probable hexokinase-like 2 protein (Q9T071; by similarity)
- Aspergillus niger: glkA, Glucokinase (Q92407; physiological direction left-to-right; experimental; PMID:8856049)
- Brugia malayi (Filarial nematode worm): Bm4678, Hexokinase (A0A0K0JFP3; physiological direction left-to-right; experimental; PMID:18499511)
- Homo sapiens (Human): HK1, Hexokinase-1 (P19367; physiological direction left-to-right; experimental; PMID:1637300, PMID:27374331); GCK, Hexokinase-4 (P35557; physiological direction left-to-right; experimental; PMID:11916951, PMID:15277402, PMID:17082186, PMID:18322640, PMID:19146401, PMID:25015100, PMID:8325892); HK2, Hexokinase-2 (P52789; physiological direction left-to-right; experimental; PMID:23185017, PMID:26985301, PMID:29298880); HK3, Hexokinase-3 (P52790; physiological direction left-to-right; experimental; PMID:8717435); HKDC1, Hexokinase HKDC1 (Q2TB90; physiological direction left-to-right; experimental; PMID:30517626)
- Kluyveromyces lactis (strain ATCC 8585 / CBS 2359 / DSM 70799 / NBRC 1267 / NRRL Y-1140 / WM37) (Yeast) (Candida sphaerica): RAG5, Hexokinase (P33284; physiological direction left-to-right; experimental; PMID:12882981); GLK1, Glucokinase-1 (Q6CUZ3; physiological direction left-to-right; experimental; PMID:17573926)
- Mus musculus (Mouse): Hk2, Hexokinase-2 (O08528; physiological direction left-to-right; by similarity); Hk1, Hexokinase-1 (P17710; physiological direction left-to-right; by similarity); Gck, Hexokinase-4 (P52792; physiological direction left-to-right; experimental; PMID:8530440); Hk3, Hexokinase-3 (Q3TRM8; physiological direction left-to-right; by similarity); Hkdc1, Hexokinase HKDC1 (Q91W97; physiological direction left-to-right; by similarity)
- Rattus norvegicus (Rat): Hk1, Hexokinase-1 (P05708; physiological direction left-to-right; experimental; PMID:13211595, PMID:3579310, PMID:5871820); Gck, Hexokinase-4 (P17712; physiological direction left-to-right; experimental; PMID:12513690, PMID:6477520); Hk2, Hexokinase-2 (P27881; physiological direction left-to-right; experimental; PMID:5871820); Hk3, Hexokinase-3 (P27926; physiological direction left-to-right; experimental; PMID:5871820)
- Schizosaccharomyces pombe (strain 972 / ATCC 24843) (Fission yeast): hxk2, Hexokinase-2 (P50521; physiological direction left-to-right; experimental; PMID:9790975, PMID:8549830); hxk1, Hexokinase-1 (Q09756; physiological direction left-to-right; experimental; PMID:9790975, PMID:8549830)
- Aspergillus fumigatus (strain ATCC MYA-4609 / CBS 101355 / FGSC A1100 / Af293) (Neosartorya fumigata): hxkA, Hexokinase-1 (Q4U3Y2; physiological direction left-to-right; by similarity)
- Aspergillus nidulans (strain FGSC A4 / ATCC 38163 / CBS 112.46 / NRRL 194 / M139) (Emericella nidulans): hxkA, Hexokinase (P80581; physiological direction left-to-right; by similarity)
- Bos taurus (Bovine): HK1, Hexokinase-1 (P27595; physiological direction left-to-right; by similarity)
- Candida albicans (strain SC5314 / ATCC MYA-2876) (Yeast): HXK2, Hexokinase-2 (P83776; physiological direction left-to-right; by similarity)
- Drosophila melanogaster (Fruit fly): Hex-T, Hexokinase-2 (Q9NFT7; physiological direction left-to-right; by similarity)
- Equus caballus (Horse): HK2, Hexokinase-2 (A2PYL6; physiological direction left-to-right; by similarity)
- Equus grevyi (Grevy's zebra): HK2, Hexokinase-2 (A2PYL8; physiological direction left-to-right; by similarity)
- Equus zebra (Mountain zebra): HK2, Hexokinase-2 (A2PYL7; physiological direction left-to-right; by similarity)
- Nicotiana tabacum (Common tobacco): HXK2, Hexokinase-2, chloroplastic (Q6Q8A5; physiological direction left-to-right; curator inference; PMID:15670855); HXK1, Hexokinase-1 (Q9SEK2; physiological direction left-to-right; by similarity)
- Oryza sativa subsp. japonica (Rice): HXK8, Hexokinase-8 (Q1WM15; physiological direction left-to-right; curator inference; PMID:16552590); HXK7, Hexokinase-7 (Q1WM16; physiological direction left-to-right; curator inference; PMID:16552590); HXK3, Hexokinase-3 (Q2KNB4; physiological direction left-to-right; curator inference; PMID:16552590); HXK10, Hexokinase-10 (Q2KNB5; physiological direction left-to-right; curator inference; PMID:16552590); HXK9, Hexokinase-9 (Q2KNB7; physiological direction left-to-right; curator inference; PMID:16552590); HXK2, Hexokinase-2 (Q2KNB9; physiological direction left-to-right; curator inference; PMID:16552590); HXK5, Hexokinase-5 (Q5W676; physiological direction left-to-right; curator inference; PMID:16552590); HXK4, Hexokinase-4, chloroplastic (Q6Z398; physiological direction left-to-right; curator inference; PMID:16552590); HXK1, Hexokinase-1 (Q8LH82; physiological direction left-to-right; curator inference; PMID:16552590); HXK6, Hexokinase-6 (Q8LQ68; physiological direction left-to-right; curator inference; PMID:16552590)
- Plasmodium falciparum: HK, Hexokinase (Q02155; physiological direction left-to-right; by similarity)
- Pongo abelii (Sumatran orangutan) (Pongo pygmaeus abelii): HK1, Hexokinase-1 (Q5RC71; physiological direction left-to-right; by similarity)
- Saccharomyces cerevisiae (strain ATCC 204508 / S288c) (Baker's yeast): HXK1, Hexokinase-1 (P04806; physiological direction left-to-right; curator inference; PMID:332086); HXK2, Hexokinase-2 (P04807; physiological direction left-to-right; curator inference; PMID:332086)
- Schistosoma mansoni (Blood fluke): Hexokinase (Q26609; physiological direction left-to-right; by similarity)
- Schwanniomyces occidentalis (Yeast) (Debaryomyces occidentalis): HXK, Hexokinase (P50506; physiological direction left-to-right; by similarity)
- Solanum tuberosum (Potato): HXK1, Hexokinase-1 (O64390; physiological direction left-to-right; PMID:10482667); HXK2, Hexokinase-2 (Q9SQ76; physiological direction left-to-right; curator inference; PMID:12090625)
- Spinacia oleracea (Spinach): HXK1, Hexokinase-1 (Q9SEK3; physiological direction left-to-right; by similarity)
- Sus scrofa (Pig): HK2, Hexokinase-2 (Q1W674; physiological direction left-to-right; by similarity)
- Toxoplasma gondii: HXK, Hexokinase (Q969A8; physiological direction left-to-right; by similarity)

Literature: PMID:7610198, PMID:6477520
